Grb2 (MGI:MGI:95805)
Organism: Mus musculus
Type: Gene Ontology causal activity model

Annotated activities:
- Grb2 acts causally upstream of or within anatomical structure formation involved in morphogenesis (results in formation of anatomical entity 2nd branchial arch) [PMID 11369229]
- Grb2 acts causally upstream of or within positive regulation of actin filament polymerization [PMID 17923684]
- Grb2 acts causally upstream of or within branching involved in labyrinthine layer morphogenesis [PMID 11369229]
- Grb2 acts causally upstream of or within fibroblast growth factor receptor signaling pathway [PMID 11585837]
- Grb2 acts causally upstream of or within regulation of MAPK cascade [PMID 15569713]
- Grb2 acts causally upstream of or within Ras protein signal transduction [PMID 1322798]
- Grb2 acts causally upstream of or within cell differentiation (occurs in primitive endoderm; results in acquisition of features of endodermal cell) [PMID 16908534]
- Grb2 has protein binding; input Prnp [PMID 11571277]
- Grb2 has protein binding; input Nf2 [PMID 16405865]
- Grb2 has protein binding; input Tom1l1 [PMID 11711534]
- Grb2 has protein binding; input Themis2; occurs in thymocyte [PMID 22732588]
- Grb2 has protein binding; input Lime1 [PMID 16249387]
- Grb2 has protein binding; input Usp8 [PMID 10982817]
- Grb2 has protein binding; input Shkbp1 [PMID 11152963]
- Grb2 has protein binding [PMID 9507006]
- Grb2 has protein binding; input Themis; occurs in B cell [PMID 22732588]
- Grb2 has protein binding; input Spry2 [PMID 11585837]
- Grb2 has protein binding; input Ptpn6 [PMID 8632004]
- Grb2 has protein binding; input Gab3 [PMID 11739737]
- Grb2 has protein binding; input Shank3 [PMID 15569713]
- Grb2 has protein binding; input Themis; occurs in thymocyte [PMID 22732588]
- Grb2 has protein binding; input Themis2; occurs in B cell [PMID 22732588]
- Grb2 has protein binding; input Sh3kbp1 [PMID 11152963]
- Grb2 has protein binding; input Frs2 [PMID 16339969]
- Grb2 has protein binding; input Ajuba [PMID 10330178]
- Grb2 has protein binding; input Med28 [PMID 15467741]
- Grb2 has protein binding; input Spry1 [PMID 16339969]
- Grb2 has protein domain specific binding; input Sh3bp2 [PMID 8438166]
- Grb2 has protein-macromolecule adaptor activity [PMID 7689150]
Other statements:
- Grb2 (located in cell-cell junction) [PMID 23793062]
- Grb2 (located in cytoplasm (part of embryo; part of early embryonic cell (metazoa))) [PMID 15736129]
- Grb2 (located in membrane) [PMID 15983387]
- Grb2 (located in plasma membrane) [PMID 17923684]
- Grb2 (located in vesicle membrane) [PMID 12147689]